Curated chemical-gene interactions, Comparative Toxicogenomics Database
Organism: Homo sapiens

The compound results in decreased activity of protein:
- KCNH2 (PMID 28551711)

Interactions in context:
- the compound inhibits the reaction [SLC22A2 protein results in increased uptake of 4-(4-dimethylaminostyryl)-1-methylpyridinium] (PMID 21599003)

Compound: pridinol (MeSH C009185)
